Hexachlorocyclohexane
Danio rerio, Comparative Toxicogenomics Database, MeSH D001556

Hexachlorocyclohexane results in increased expression of mRNA:
- aasdhppt, abcb11a, abcg5, abcg8, ablim2, acap3a, accs, aco1, acsl3a, acsl6, adam10a, adam12a, adcy5, adkb, agbl4, aida, alcama, aldh1l2, alkal2a, ankmy1, ankrd37, anxa1b, ap5z1, apaf1, apoa1a, arid4a, arid4b, asap1b, ascc2, asic1b, atp11a, atp6v1c1a, atxn7l1, aurka, baz2ba, bcl2l1, bfsp1, blf, blzf1, bmal1a, bmpr1ab, bmpr2a, brwd3, btr32, cab39l1, cabin1, camk2n2a, camta1a, caskin1, ccdc102a, ccdc80l1, ccdc83, ccdc9b, cd74a, cdab, cemip, cenps, chad, cherp, chrm2a, chst7, cica, clstn2a, col5a2a, col6a4a, col9a2, cpeb3, cplx4a, cpsf1, cpt1b, creb5a, cript, crlf1b, crtc3, cux2b, cyp19a1b, dazap2, dbf4b, dbn1, decr1, dennd2da, dhps, dhx32a, dlec1, dlg2, dlgap4a, dnaja, dnajc25, dnajc30b, dnase2, dock2, dock9b, dph6, dpy19l3, dscaml1, dynlt1b, ebf3a, efemp1, elfn1a, emid1, endou2, entpd2a.1, entpd5a, esr1, esrrb, eva1c, fam13b, fam20b, fancd2, fbxl13, fgf13a, fgf18b, fhl2a, fhod3b, fkbpl, fli1, fmnl1b, foxp3a, fsta, ftcdnl1, fto, ftr51, fxr1, gabra1, gal3st3, galk2, gcgra, gde1, gfi1ab, ggh, ghra, ghsrb, gjb1b, gmcl1, gnav1, gng3, gpd1a, gpr161b, grhl2b, gria4a, grm3, grsf1, gsdf, gsdmeb, gtpbp1, guca1aa, h6pd, hccsa.1, henmt1, hipk1a (PMID 32244031)
- hipk2, hnrnpa0b, hoxc10a, hs6st3b, hspb1, htr1d, htra4, htt, il17ra1a, inf2, inka2, iqsec3a, irx6a, itga1, kansl1a, katnal2, kaznb, kcnh5a, kcnj11, kcnj13, kcnj4, kcnk10a, kcnk1b, kif1ab, kif21a, kif3b, kif5ab, kiss1ra, klf7a, ipo5, lat, lhx6a, lonp2, lpin1a, lrfn4b, lrp8, lrrc42, lrsam1, ltk, macf1a, magi1b, magi2b, magixa, man2b1, mapk8ip3, mea1, mecr, megf6b, men1, mettl17, mgp, miga1, mkrn1, mlh1, mmp24, mogat3a, mphosph8, mpp7b, mrpl21, mrps10, irag1, msraa, mto1, mtus1a, mycb, mycbp2, nbeaa, nckap5l, ncor1, ndrg2, ndufa7, ndufb5, nfasca, nfe2l1a, nhsl2, nip7, nlgn2b, nlrc3, nop9, nos2a, nppa, nprl2, nrbf2b, nrbp2b, nrxn2a, nsrp1, ntn1a, ntrk3b, nucks1b, nudt22, nup210, nup50, nwd1, opn1lw1, osbpl7, ovca2, ovch1, p2rx7, pagr1, pak5, paox1, pard3bb, parp12a, patl1, pawr, pcdh9, pcm1, pcmtd1, pcsk5a, pde1ca, pde4bb, pdzrn3a, pgs1, phf14, pikfyve, pkd1l3, si:ch73-212j7.3, plpp7a, polh, pon1, ppp1r14ba, ppp2r5b, prep, prkab2, prok1, psmc2, psme1, ptpn23a, ptpn3, pus7, rab14l, rab1ba, rab39bb, rab43, rabep2, ranbp3b, rbfox3a, rbmx2, rcan2, rdh12, rilpl2, robo1, rpa1, rpe65b, ryr3, sbf2, scamp2, scaper, scml4, scn2b (PMID 32244031)
- scpep1, sec24d, sema3fa, serp2, serpina10a, seta, sfxn5a, sgtb, shank3a, skia, slc12a10.3, slc15a4, slc1a7b, slc20a1b, slc27a2a, slc44a5a, slc5a8, slc6a4a, slc7a9, slit3, slmapa, slx4, smug1, snx17, sowahcb, sox2ot, sox5, sp8a, spag7, spock2, spon1a, spon1b, spp2, spsb3a, sptbn5, srp14, srpk3, srpra, srrt, srsf11, st6galnac3, stab2, stam2, stxbp1a, supt3h, syngr3a, syt7a, syt7b, szt2, tac1, tacc2, tbc1d2, tbc1d24, tbl1xr1a, tead1a, tefb, tfec, tgfa, timm22, tmc1, tmc8, tmem41aa, tmod2, tmtc2b, tnfrsf19, tnnc2.2, topaz1, tox, tprb, trak1a, trgv2, trpc2b, trpm6, trps1, tsc1a, tspan9b, ttc9c, ube2e3, usp12b, usp43b, utrn, vash2, vim, wdfy4, wdr41, wdr7, wnt3, wnt7ba, xkr6b, yjefn3, ythdc1, zbtb11, tslig1, zc2hc1c, zcchc17, zeb1a, zftraf1, noazfp, znf451, znf648, zyg11 (PMID 32244031)
- cat, ccng1, cxcr3.1, cyp2y3, ddb1, ercc1, gsr, gstm.3, hspa5, hspa9, hspd1, mif, mt2, rad23aa, ugt1ab, unga, vtg1, xrcc2 (PMID 24349563)
- abcc4 (PMID 25478949)

Hexachlorocyclohexane results in decreased expression of mRNA:
- adamts15a, ank2b, ankrd13b, ap1s3a, atm, atp1a3b, b4galt3, bada, bin2a, bmp7b, c1ql4a, ccdc180, cdh7a, cebpd, cenatac, cfap251, chn1, chst11, cldnd1a, coa6, cryzl1, dab2ipa, dcun1d2b, dlg5a, dnmt3aa, dpm1, fmnl2a, frem2b, gtf2b, hapln2, herc3, hsd17b8, kcnab1b, kcnj3b, klhl43, l3mbtl3, lctlb, lysmd1, megf11, mrps25, msi2b, notch1a, nrarpa, pcsk1, pebp1, plek2, plxnb3, proza, ptpn9a, ptprfb, pum1, rbms2a, rbpjl, rfc3, rgs17, rhobtb2a, rnf130, rufy3, sat1a.2, sesn1, setd4, mnmip1, sh3gl1b, slc4a3, slc6a8, smyd1b, stox2a, stxbp5a, tax1bp1a, tcf12, tefa, tg, tmem151ba, top3b, vwa5b2, wbp2nl, yipf2, znf1159, znf503, znf574 (PMID 32244031)
- cdkn1a, fmo5 (PMID 24349563)

Interactions in context:
- ABCC4 protein results in decreased susceptibility to Hexachlorocyclohexane (PMID 25478949)
- Hexachlorocyclohexane inhibits the reaction [ABCC4 protein results in increased export of monochlorobimane] (PMID 25478949)
- verlukast inhibits the reaction [ABCC4 protein results in decreased susceptibility to Hexachlorocyclohexane] (PMID 25478949)
- ABCG5 protein results in decreased susceptibility to Hexachlorocyclohexane (PMID 32244031)
- ABCG8 protein results in decreased susceptibility to Hexachlorocyclohexane (PMID 32244031)

Effects on cell and tissue processes:
- Hexachlorocyclohexane results in increased glutathione biosynthetic process (PMID 25478949)
- Hexachlorocyclohexane results in decreased hatching (PMID 25478949)
- Hexachlorocyclohexane results in increased positive regulation of leukocyte proliferation, in Neutrophils (PMID 29902668)
- ABCG5 protein inhibits the reaction [Hexachlorocyclohexane affects swimming behavior] (PMID 32244031)
- ABCG8 protein inhibits the reaction [Hexachlorocyclohexane affects swimming behavior] (PMID 32244031)
- Hexachlorocyclohexane affects swimming behavior (PMID 32244031)
